An enzyme

[Reaction]
- D-4-hydroxyphenylglycine + 2-oxoglutarate = 4-hydroxyphenylglyoxylate + L-glutamate

[Reactions in KEGG]
- D-4-Hydroxyphenylglycine + 2-Oxoglutarate <=> 4-Hydroxyphenylglyoxylate + L-Glutamate (R04234)

[Substrates]
- D-4-hydroxyphenylglycine; 2-oxoglutarate

[Products]
- 4-hydroxyphenylglyoxylate; L-glutamate

The enzyme described above: D-4-hydroxyphenylglycine transaminase
EC 2.6.1.72
Class: Transferases > Transferring nitrogenous groups > Transaminases
Systematic name: D-4-hydroxyphenylglycine:2-oxoglutarate aminotransferase
Also called: D-hydroxyphenylglycine aminotransferase

[Comment]
- A pyridoxal-phosphate protein.

[History]
- EC 2.6.1.72 created 1990

[References]
- Van den Tweel WJJ et al. Transamination with a D-transaminase from Pseudomonas putida and conversion of p-hydroxyphenylglyoxylate to D-p-hydroxyphenylglycine. Neth Appl NL 87:02449 (1987)
- Van den Tweel WJJ et al. The involvement of an enantioselective transaminase in the metabolism of D-3- and D-4-hydroxyphenylglycine in Pseudomonas putida. Appl Microbiol Biotechnol 29:224-230 (1998)
